1-Hexadecanoyl-2-(9Z-octadecenoyl)-sn-glycero-3-phosphoserine (cpd09692) in ModelSEED biochemistry

formula C40H75NO10P, charge -1, mass 760.0; SMILES CCCCCCCC/C=C\CCCCCCCC(=O)O[C@H](COC(=O)CCCCCCCCCCCCCCC)COP(=O)([O-])OC[C@H]([NH3+])C(=O)[O-]; InChIKey OIWCYIUQAVBPGV-DAQGAKHBSA-M

Synonyms: (2S,8R,18Z)-2-azaniumyl-5-oxido-10-oxo-8-[(hexadecanoyloxy)methyl]-4,6,9-trioxa-5-phosphaheptacos-18-en-1-oate 5-oxide; 1-16:0-2-18:1-phosphatidylserine; 1-C16:0-2-C18:1(omega-9)-phosphatidylserine(1-); 1-hexadecanoyl-2-(9Z)-octadecenoyl-sn-glycero-3-phosphoserine(1-); 1-hexadecanoyl-2-(9Z-octadecenoyl)-sn-glycero-3-phospho-L-serine; 16:0-18:1-PS; phosphatidyl-L-serine (1-16:0-2-18:1)

KEGG C13880; MetaCyc CPD-8332; ChEBI 75029

Formed in:
- H2O [inside] + ATP [inside] + 1-Hexadecanoyl-2-(9Z-octadecenoyl)-sn-glycero-3-phosphoserine [inside] => ADP [inside] + Phosphate [inside] + H+ [inside] + 1-Hexadecanoyl-2-(9Z-octadecenoyl)-sn-glycero-3-phosphoserine [outside] (rxn18269, EC 3.6.3.1)
- L-Serine + 1-Hexadecanoyl-2-(9Z-octadecenoyl)-sn-glycero-3-phosphoethanolamine <=> Aminoethanol + 1-Hexadecanoyl-2-(9Z-octadecenoyl)-sn-glycero-3-phosphoserine (rxn23677, EC 2.7.8.29)
- Oleoyl-CoA + 1-hexadecanoyl-sn-glycero-3-phospho-L-serine <=> CoA + 1-Hexadecanoyl-2-(9Z-octadecenoyl)-sn-glycero-3-phosphoserine (rxn50672)
Consumed in:
- H+ + 1-Hexadecanoyl-2-(9Z-octadecenoyl)-sn-glycero-3-phosphoserine => CO2 + 1-Hexadecanoyl-2-(9Z-octadecenoyl)-sn-glycero-3-phosphoethanolamine (rxn36960, EC 4.1.1.65)
- H2O + 1-Hexadecanoyl-2-(9Z-octadecenoyl)-sn-glycero-3-phosphoserine => H+ + Oleate + 1-hexadecanoyl-sn-glycero-3-phospho-L-serine (rxn51437)
- H2O + 1-Hexadecanoyl-2-(9Z-octadecenoyl)-sn-glycero-3-phosphoserine => H+ + Palmitate + 2-(9Z-octadecenoyl)-sn-glycero-3-phospho-L-serine (rxn51831)